Porcn: innate immunity interactions
Curated in InnateDB. Organism: Mus musculus.

- Porcn physically interacts with Stat3 (physical interaction; Porcn dna). chromatin immunoprecipitation assays, fibroblast, embryonic fibroblast cell line, PMID 18065416